# TRF2-Ku complex

Organism: Homo sapiens
Source: CORUM
Purification: two hybrid; coimmunoprecipitation
Reference: PMID 10984620

Subunits (3):
- TERF2 (telomeric repeat binding factor 2): Telomeric repeat-binding factor 2
- XRCC5 (X-ray repair cross complementing 5): X-ray repair cross-complementing protein 5
- XRCC6 (X-ray repair cross complementing 6): X-ray repair cross-complementing protein 6

Functions: DNA binding; nucleus; chromosome organization
